Candidate Homo sapiens genes, from OCR of the figure and alias matching: SEC24A, THADA, SEC13

Caption: Targeting thyroid adenoma associated gene (THADA) blocks programmed death-ligand 1 (PD-L1) trafficking to Golgi while induces endoplasmic reticulum (ER) retention of PD-L1 and ER-associated degradation (ERAD). THADA mediates the interaction of PD-L1 and Sec24A, driving PD-L1 export from the ER by coat protein complex II (COPII) trafficking vesicles. THADA depletion significantly blocks PD-L1 binding to Sec24A, thereby causing ER retention of PD-L1 and exhaustion of both Golgi and cytomembrane resident PD-L1. Aberrant aggregation of PD-L1 proteins trigger ERAD, which are recognized and retrotranslocated by HRD1 ERAD complex, and ultimately eliminated by ubiquitin-proteasome pathway in the cytoplasm.
Paper: THADA drives Golgi residency and upregulation of PD-L1 in cancer cells and provides promising target for immunotherapy. Chushu Li, et al. J Immunother Cancer. 2021;9(8):e002443. PMC8330570, F7
Pathway figure: THADA drives Golgi residency and upregulation of PD-L1 in cancer cells and provides promising target for immunotherapy
